Automatic matches of the figure's words to Homo sapiens gene names (unchecked): CRH, COMT, TNF

Caption: Simplistic schema of the molecular processes involved in depression. Chronic stress stimulates (1) locus coeruleus to release noradrenaline sustained by reciprocal stimulation by the hypothalamus and also pro-inflammatory cytokines (interleukin, IL −1, tumor necrotic factor, TNF etc.) increase; and (2) monocyte chemoattractant protein (MCP-1) increase to activate monocytes release of pro-inflammatory cytokines. (3) Pro-inflammatory cytokines stimulate hypothalamus release of corticotropin releasing hormone (CRH) that (4) activates the pituitary to release the adrenocorticotropic hormone (ACTH). (5) ACTH activates the adrenal gland to release the glucocorticoids which enters the brain by activating glucocorticoid receptors. The feedback to the hypothalamus and pituitary is inhibited increasing circulating glucocorticoid level. (6) Glucocorticoid activates monocytes to sustain the release of pro-inflammatory cytokines; together they activate the kynurenine instead of the serotonin pathway. (7) Serotonin is normally synthesized from tryptophan by the action of tryptophan hydroxylase, which declines (8) Pro-inflammatory cytokines stimulated in the presence of tetrahydrobiopterin (BH4) result in the release of nitric oxide (NO) to activate the synthesis of more of glutamate neurotransmitter, already supplied through the tricarboxylic acid (TCA) cycle, and less GABA production. (9) Phenylalanine in the presence of BH4 is converted to tyrosine and then dopamine by the tyrosine hydroxylase, with its subsequent conversion to noradrenaline by dopamine β-hydroxylase: these activities decrease the monoamines and further compounded by increase degradation by the monoamine oxidase (MAO) and catechol-0-methyltransferase (COMT). (10) Glutamate decarboxylase (GAD) coverts glutamate to gamma amino butyric acid (GABA). (11) Glutamate is transported by the vesicle glutamate transporter (vGLUT), while the reuptake glutamate transporter (GLUT) is insufficient to remove excess glutamate.
Paper: Nutritional therapy can reduce the burden of depression management in low income countries: A review. Moses B. Ekong, et al. IBRO Neurosci Rep. 2021 Dec;11:15-28. PMC8664701, F2
Pathway figure: Nutritional therapy can reduce the burden of depression management in low income countries: A review
